Integrated pathways for the metabolism of lignin-derived aromatics and single-carbon compounds in Methylobacterium species
Engineered Methylobacterium extorquens grows well on methoxylated aromatics due to its formaldehyde metabolism and stress response. Akorede L. Seriki, et al. mSphere. 2025 Aug;10(8). PMC12379598, F1

Integrated pathways for the metabolism of lignin-derived aromatics and single-carbon compounds in Methylobacterium species. Lignin is depolymerized, releasing a complex mixture of methoxylated aromatic compounds, including vanillate (VA). VA undergoes vanillate demethylation, catalyzed by vanillate monooxygenase (VanAB), converting it into protocatechuate (PCA) and generating formaldehyde—a toxic byproduct. The aromatic rings are cleaved and dissimilated via β-ketoadipate which enters the β-ketoadipate pathway. In Methylobacterium species, the usual two-step conversion of β-ketoadipate to TCA cycle intermediates is bypassed by a single-step reaction catalyzed by the homologous enzyme, labeled here as KCE, directly linking β-ketoadipate to the TCA cycle. Meanwhile, formaldehyde is further dissimilated to formate and assimilated via serine cycle into biomass. Key enzymes noted in purple text
